A drug

Properties
- Formula: C18H21ClN2. C4H4O4
- Exact mass: 416.1503
- Mol weight: 416.90

Efficacy
- Muscle relaxant

This drug is Nelezaprine maleate (USAN).
KEGG drug D05135

Cross-references
- CAS: 107407-62-5
- PubChem: 47206860
- LigandBox: D05135
